AP1S3
Organism: Homo sapiens
Identifier: Q96PC3
Protein name: AP-1 complex subunit sigma-3

Regulation collected from pathway and interaction resources:
1. AR (Androgen receptor) regulates transcription of AP1S3 [HTRIdb; PMID 20610535]
2. Binding partners, no direction known: AAGAB [HINT, HuRI, IntAct; PMID 33961781, 25416956]; AP1B1 [HINT, Lit-BM-17; PMID 23415225, 30053425, 33961781]

Intercellular roles and location: intracellular